MNXR204749: reaction in the MetaNetX namespace

Reaction: NADH + acetyl-CoA + 3,6,9-dodecatrienoylcoa + H(+) + H2O2 = 5,8,11-tetradecatrienoylcoa + CoA + O2 + NAD(+) + H2O
Mass and charge balanced.
Compounds:
- NADH (MNXM10; chebi:57945), C21H27N7O14P2, charge -2, SMILES NC(=O)C1=CN([C@@H]2O[C@H](COP(=O)([O-])OP(=O)([O-])OC[C@H]3O[C@@H](N4C=NC5=C4N=CN=C5N)[C@H](O)[C@@H]3O)[C@@H](O)[C@H]2O)C=CC1
- acetyl-CoA (MNXM1104266; chebi:57288), C23H34N7O17P3S, charge -4, SMILES CC(=O)SCCNC(=O)CCNC(=O)[C@H](O)C(C)(C)COP(=O)([O-])OP(=O)([O-])OC[C@H]1O[C@@H](N2C=NC3=C2N=CN=C3N)[C@H](O)[C@@H]1OP(=O)([O-])[O-]
- 3,6,9-dodecatrienoylcoa (MNXM1560267; vmhM:3dodtricoa), C33H48N7O17P3S, charge -4, SMILES CC/C=C/C/C=C/C/C=C/CC(=O)SCCN=C([O-])CCN=C([O-])[C@H](O)C(C)(C)COP(=O)(O)OP(=O)(O)OC[C@H]1O[C@@H](N2C=NC3=C(N)N=CN=C32)[C@H](O)[C@@H]1OP(=O)([O-])[O-]
- H(+) (MNXM1; mnx:PROTON), H, charge 1, SMILES [H+]
- H2O2 (MNXM732620; chebi:16240), H2O2, charge 0, SMILES [H]OO[H]
- 5,8,11-tetradecatrienoylcoa (MNXM1560295; vmhM:5tedtricoa), C35H52N7O17P3S, charge -4, SMILES CC/C=C/C/C=C/C/C=C/CCCC(=O)SCCN=C([O-])CCN=C([O-])[C@@H](O)C(C)(C)COP(=O)(O)OP(=O)(O)OC[C@@H]1O[C@H](N2C=NC3=C(N)N=CN=C32)[C@@H](O)[C@H]1OP(=O)([O-])[O-]
- CoA (MNXM727276; chebi:57287), C21H32N7O16P3S, charge -4, SMILES CC(C)(COP(=O)([O-])OP(=O)([O-])OC[C@H]1O[C@@H](N2C=NC3=C2N=CN=C3N)[C@H](O)[C@@H]1OP(=O)([O-])[O-])[C@@H](O)C(=O)NCCC(=O)NCCS
- O2 (MNXM735438; chebi:15379), O2, charge 0, SMILES O=O
- NAD(+) (MNXM8; chebi:57540), C21H26N7O14P2, charge -1, SMILES NC(=O)C1=CC=C[N+]([C@@H]2O[C@H](COP(=O)([O-])OP(=O)([O-])OC[C@H]3O[C@@H](N4C=NC5=C4N=CN=C5N)[C@H](O)[C@@H]3O)[C@@H](O)[C@H]2O)=C1
- H2O (WATER; mnx:WATER), H2O, charge 0, SMILES [H]O[H]

The same reaction in each source database:
- VMH FAOXC143C123x: Nicotinamide adenine dinucleotide + Coenzyme A + O2 + Water + 5,8,11-tetradecatrienoylcoa => h + Nicotinamide adenine dinucleotide - reduced + Acetyl-CoA + Hydrogen peroxide + 3,6,9-dodecatrienoylcoa
